IFTAP (Homo sapiens): relations recorded in Comparative Toxicogenomics Database
Pathway Commons computed the links between genes from records about chemicals. Many just mean that two genes share a chemical or a treatment in the cited papers.

IFTAP has its state changed by AQP7 [PMID 11972053, 32406909]; AQP9 [PMID 11972053, 19341753, 32406909]; AS3MT [PMID 28537708, 32406909]; CTSL [PMID 23968587, 32406909]; GSTO1 [PMID 16930657, 32406909]; PNP [PMID 12928150, 19248796, 32406909]; SLCO1B1 [PMID 16479312, 32406909].
IFTAP is affected by 17beta-estradiol [PMID 31614463]; CH-223191 [PMID 28655636]; N(alpha)-methyl-L-tryptophan [PMID 31054353]; aflatoxin B1 [PMID 27153756]; arsenite(3-) [PMID 32406909]; benzo[a]pyrene [PMID 27901495]; cisplatin [PMID 27392435]; copper(II) sulfate [PMID 19549813]; dicrotophos [PMID 28302478]; doxorubicin [PMID 29803840]; paracetamol [PMID 26690555, 33387578]; sodium arsenite [PMID 20371982, 34032870]; sunitinib [PMID 31533062]; urethane [PMID 28818685]; valproic acid [PMID 29154799]; vorinostat [PMID 27188386].
IFTAP is in a complex with G3BP1.